Possible Homo sapiens genes, matched automatically to the figure's text: JAK2, STAT3, TH

Caption: Cholinergic signaling via nAChRs and muscarinic acetylcholine receptors (mAChRs) regulates striatal function. (A) Diagrammatic representation of the primary striatal neurotransmitter systems. Cholinergic interneurons are the primary source of striatal acetylcholine (ACh) and regulate its function via pre-and post-synaptic nAChRs and muscarinic receptors. Acetylcholine regulates the activity of direct and indirect GABAergic medium spiny neurons (MSNs) by acting at α4β2* nAChRs, as well as M1 and/or M4 muscarinic receptors. In addition, acetylcholine modulates striatal dopamine (DA) release via an interaction at α6β2* and α4β2* nAChRs along with M2 and/or M4 muscarinic receptors on nigrostriatal dopaminergic and serotonergic (5-HT) terminals, which further regulates the output of direct and indirect pathway MSNs. Likewise, acetylcholine can modulate GABAergic interneuron activity via α7 and α4β2* nAChRs, as well as M2 muscarinic receptors. Acetylcholine can further control striatal function via α7 nAChRs and M2 and M3 muscarinic receptors located on the excitatory glutamatergic (GLU) inputs arising from the cortex. (B) Molecular signaling modulated by nAChRs. Stimulation of nAChRs increases intracellular Ca2+ which promotes activation of PKA and CAMKII to initiate ERK1/2 cascade activity. nAChR signaling can also occur via Ca2+ -independent mechanisms thru the JAK2/STAT3 pathway. (C) Molecular signaling via mAChRs. These receptors are coupled to G proteins. M2 and M4 receptors couple preferentially to Gi/0, whereas M1, M3 and M5 receptors mainly couple to Gq/11. Upon stimulation, M2 and M4 receptors inhibit adenylyl cyclase (AC) activity, leading to a decrease in intracellular cAMP levels and PKA activity to ultimately regulate ERK1/2 activity. M1, M3, and M5 receptors activate PKC by means of upstream PLC activation and increase in IP3 and Ca2+ levels. PKC activity leads to the activation of the MAP kinase cascade and ERK1/2.
Paper: Potential Therapeutic Application for Nicotinic Receptor Drugs in Movement Disorders. Maryka Quik, et al. Nicotine Tob Res. 2019 Mar;21(3):357-369. PMC6379038, F2
Pathway figure: Cholinergic signaling via nAChRs and muscarinic acetylcholine receptors (mAChRs) regulates striatal function
